MDH2
Organism: Homo sapiens

Complexes listed under this subunit:
1. MDH2 x4 [PDB; PDB:4wln, PDB:4wlv, PDB:4wlf, PDB:4wle, PDB:4wlo, PDB:4wlu, PDB:2dfd]